L-arabinose degradation via L-arabinitol in Aspergillus nidulans (strain FGSC A4 / ATCC 38163 / CBS 112.46 / NRRL 194 / M139) (Emericella nidulans)

Class: Carbohydrate degradation

Sub-pathway: D-xylulose 5-phosphate from L-arabinose (fungal route)
Step 4 of 5: Probable D-xylulose reductase A, gene xdhA, UniProt Q5ARL6, EC 1.1.1.9
  xylitol + NAD(+) = D-xylulose + NADH + H(+) [RHEA:20433]
  Cofactors: Zn(2+)
